# Sedoheptulose 1-phosphate
KEGG compound C06222
Also called: altro-Heptulose 1-phosphate

Properties:
- Formula: C7H15O10P
- Exact mass: 290.0403
- Mol weight: 290.1618

Reactions:
- ATP + Sedoheptulose <=> ADP + Sedoheptulose 1-phosphate (R03819, EC 2.7.1.3)

Cross-references:
- PubChem: 8466
- ChEBI: 9082
- 3DMET: B05178
- NIKKAJI: J2.649.435D
